Reaction: S-adenosyl-L-homocysteine (MNXM1102167) + H(+) (MNXM1) + plastoquinol-9 (MNXM6387) = S-adenosyl-L-methionine (MNXM1363767) + 2-Methyl-6-solanyl-1,4-benzoquinol (MNXM1370219)
Mass and charge balanced.
Compounds:
- S-adenosyl-L-homocysteine (MNXM1102167; chebi:57856), C14H20N6O5S, charge 0, SMILES NC1=NC=NC2=C1N=CN2[C@@H]1O[C@H](CSCC[C@H]([NH3+])C(=O)[O-])[C@@H](O)[C@H]1O
- H(+) (MNXM1; mnx:PROTON), H, charge 1, SMILES [H+]
- plastoquinol-9 (MNXM6387; chebi:28026), C53H82O2, charge 0, SMILES CC(C)=CCC/C(C)=C/CC/C(C)=C/CC/C(C)=C/CC/C(C)=C/CC/C(C)=C/CC/C(C)=C/CC/C(C)=C/CC/C(C)=C/CC1=C(O)C(C)=C(C)C(O)=C1
- S-adenosyl-L-methionine (MNXM1363767; chebi:59789), C15H23N6O5S, charge 1, SMILES C[S+](CC[C@H]([NH3+])C(=O)[O-])C[C@H]1O[C@@H](N2C=NC3=C2N=CN=C3N)[C@H](O)[C@@H]1O
- 2-Methyl-6-solanyl-1,4-benzoquinol (MNXM1370219; keggC:C17570), C52H80O2, charge 0, SMILES CC(C)=CCC/C(C)=C/CC/C(C)=C/CC/C(C)=C/CC/C(C)=C/CC/C(C)=C/CC/C(C)=C/CC/C(C)=C/CC/C(C)=C/CC1=C(O)C(C)=CC(O)=C1

The same reaction in each source database:
- KEGG: S-Adenosyl-L-methionine + 2-Methyl-6-solanyl-1,4-benzoquinol <=> S-Adenosyl-L-homocysteine + Plastoquinol-9

Names: S-adenosyl-L-methionine:2-methyl-6-solanyl-1,4-benzoquinol C3-methyltransferase; 2-methyl-6-phytyl-1,4-hydroquinone methyltransferase
EC numbers: 2.1.1.295 (2-methyl-6-phytyl-1,4-hydroquinone methyltransferase)
Source identifiers: KEGG R10709
MetaNetX MNXR196387
